Organism: Chlamydia abortus (strain DSM 27085 / S26/3) (Chlamydophila abortus)

Sub-pathway: dimethylallyl diphosphate from (2E)-4-hydroxy-3-methylbutenyl diphosphate
Step 1 of 1: 4-hydroxy-3-methylbut-2-enyl diphosphate reductase, gene ispH (CAB711), UniProt Q5L5D3, EC 1.17.7.4
  isopentenyl diphosphate + 2 oxidized [2Fe-2S]-[ferredoxin] + H2O = (2E)-4-hydroxy-3-methylbut-2-enyl diphosphate + 2 reduced [2Fe-2S]-[ferredoxin] + 2 H(+) [RHEA:24488]
  dimethylallyl diphosphate + 2 oxidized [2Fe-2S]-[ferredoxin] + H2O = (2E)-4-hydroxy-3-methylbut-2-enyl diphosphate + 2 reduced [2Fe-2S]-[ferredoxin] + 2 H(+) [RHEA:24825]
  Cofactors: [4Fe-4S] cluster
  Evidence for the pathway: by sequence model

Pathway: dimethylallyl diphosphate biosynthesis (isoprenoid biosynthesis) in Chlamydia abortus (strain DSM 27085 / S26/3) (Chlamydophila abortus).
